# PNPLA3, patatin-like phospholipase domain containing 3 (Homo sapiens)

Lipid-related gene in the LIPID MAPS Proteome Database (LMP000231). Gene ID 80339. UniProt Q9NST1.

Synonyms: ADPN; C22orf20; iPLA(2)epsilon
Map Location: 22q13.31
EC Number: 3.1.1.3
Summary: The protein encoded by this gene is a triacylglycerol lipase that mediates triacylglycerol hydrolysis in adipocytes. The encoded protein, which appears to be membrane bound, may be involved in the balance of energy usage/storage in adipocytes. [provided by RefSeq, Jul 2008]
Catalytic Activity: Triacylglycerol + H(2)O = diacylglycerol + a carboxylate.
Disease: Non-alcoholic fatty liver disease 1 (NAFLD1) [MIM
Function: Multifunctional enzyme which has both triacylglycerol lipase and acylglycerol O-acyltransferase activities.
Induction: By changes in energy balance: down-regulated following very low-calorie diet, whereas refeeding elevates the mRNA level.
Pathway: Glycerolipid metabolism; triacylglycerol degradation.
Similarity: Contains 1 patatin domain.
Subcellular Location: Membrane ; Single-pass type II membrane protein .
Reactome pathways: Acyl chain remodeling of DAG and TAG
GO function: diolein transacylation activity (IDA); mono-olein transacylation activity (IDA); phospholipase A2 activity (IDA); triglyceride lipase activity (IDA)
GO process: acylglycerol acyl-chain remodeling (TAS); glycerophospholipid biosynthetic process (TAS); phospholipid metabolic process (TAS); small molecule metabolic process (TAS); triglyceride biosynthetic process (IDA); triglyceride catabolic process (IDA)
GO component: endoplasmic reticulum membrane (TAS); integral component of membrane (IEA); membrane (ISS)
Domains: Acyl transferase/acyl hydrolase/lysophospholipase; Patatin/Phospholipase A2-related